Arsenic (part 30 of 41)
Homo sapiens, Comparative Toxicogenomics Database, MeSH D001151

- [[sodium arsenite results in increased abundance of Arsenic] co-treated with [manganese chloride results in increased abundance of Manganese]] results in decreased expression of SELENOW mRNA (PMID 39836092)
- [sodium arsenite results in increased abundance of Arsenic] which results in decreased expression of SELENOW mRNA (PMID 39836092)
- [sodium arsenite results in increased abundance of Arsenic] which results in decreased expression of SEMA3A mRNA (PMID 39836092)
- [[sodium arsenite results in increased abundance of Arsenic] co-treated with [manganese chloride results in increased abundance of Manganese]] results in decreased expression of SEMA3C mRNA (PMID 39836092)
- [[sodium arsenite results in increased abundance of Arsenic] co-treated with [manganese chloride results in increased abundance of Manganese]] results in decreased expression of SEMA3D mRNA (PMID 39836092)
- [sodium arsenite results in increased abundance of Arsenic] which results in decreased expression of SEMA3D mRNA (PMID 39836092)
- [sodium arsenate results in increased abundance of Arsenic] which results in decreased expression of SEMA4A mRNA (PMID 32525701)
- [[sodium arsenite results in increased abundance of Arsenic] co-treated with [manganese chloride results in increased abundance of Manganese]] results in increased expression of SEMA4C mRNA (PMID 39836092)
- [sodium arsenate results in increased abundance of Arsenic] which results in decreased expression of SEMA4D mRNA (PMID 32525701)
- [[sodium arsenite results in increased abundance of Arsenic] co-treated with [manganese chloride results in increased abundance of Manganese]] results in decreased expression of SEMA5A mRNA (PMID 39836092)
- [sodium arsenite results in increased abundance of Arsenic] which results in decreased expression of SEMA5A mRNA (PMID 39836092)
- [sodium arsenate results in increased abundance of Arsenic] which results in increased expression of SEMA5B mRNA (PMID 32525701)
- [[sodium arsenite results in increased abundance of Arsenic] co-treated with [manganese chloride results in increased abundance of Manganese]] results in decreased expression of SEMA6B mRNA (PMID 39836092)
- [[sodium arsenite results in increased abundance of Arsenic] co-treated with [manganese chloride results in increased abundance of Manganese]] results in decreased expression of SENP7 mRNA (PMID 39836092)
- [sodium arsenite results in increased abundance of Arsenic] which results in decreased expression of SENP7 mRNA (PMID 39836092)
- [sodium arsenite results in increased abundance of Arsenic] which results in decreased expression of SEPHS1 mRNA (PMID 39836092)
- [sodium arsenite results in increased abundance of Arsenic] which results in increased expression of SEPHS2 mRNA (PMID 39836092)
- [sodium arsenite results in increased abundance of Arsenic] which results in decreased expression of SEPTIN10 mRNA (PMID 39836092)
- [[sodium arsenite results in increased abundance of Arsenic] co-treated with [manganese chloride results in increased abundance of Manganese]] results in decreased expression of SEPTIN14P20 mRNA (PMID 39836092)
- [sodium arsenite results in increased abundance of Arsenic] which results in decreased expression of SEPTIN4 mRNA (PMID 39836092)
- [[sodium arsenite results in increased abundance of Arsenic] co-treated with [manganese chloride results in increased abundance of Manganese]] results in decreased expression of SERGEF mRNA (PMID 39836092)
- [sodium arsenite results in increased abundance of Arsenic] which results in increased expression of SERINC1 mRNA (PMID 39836092)
- [[sodium arsenite results in increased abundance of Arsenic] co-treated with [manganese chloride results in increased abundance of Manganese]] results in increased expression of SERP1 mRNA (PMID 39836092)
- [sodium arsenate results in increased abundance of Arsenic] which results in decreased expression of SERPINA12 mRNA (PMID 32525701)
- [[sodium arsenite results in increased abundance of Arsenic] co-treated with [manganese chloride results in increased abundance of Manganese]] results in decreased expression of SERPINB1 mRNA (PMID 39836092)
- [sodium arsenite results in increased abundance of Arsenic] which results in decreased expression of SERPINB1 mRNA (PMID 39836092)
- [sodium arsenate results in increased abundance of Arsenic] which results in decreased expression of SERPINB13 mRNA (PMID 32525701)
- [sodium arsenate results in increased abundance of Arsenic] which results in decreased expression of SERPINB3 mRNA (PMID 32525701)
- [sodium arsenate results in increased abundance of Arsenic] which results in decreased expression of SERPINB4 mRNA (PMID 32525701)
- [[sodium arsenite results in increased abundance of Arsenic] co-treated with [manganese chloride results in increased abundance of Manganese]] results in decreased expression of SERPINB6 mRNA (PMID 39836092)
- [sodium arsenite results in increased abundance of Arsenic] which results in decreased expression of SERPINB6 mRNA (PMID 39836092)
- [sodium arsenate results in increased abundance of Arsenic] which results in decreased expression of SERPINB8 mRNA (PMID 32525701)
- [[sodium arsenite results in increased abundance of Arsenic] co-treated with [manganese chloride results in increased abundance of Manganese]] results in increased expression of SERPINB8 mRNA (PMID 39836092)
- [sodium arsenite results in increased abundance of Arsenic] which results in increased expression of SERPINB8 mRNA (PMID 39836092)
- [sodium arsenate results in increased abundance of Arsenic] which results in increased expression of SERPINE1 mRNA (PMID 32525701)
- [[sodium arsenite results in increased abundance of Arsenic] co-treated with [manganese chloride results in increased abundance of Manganese]] results in increased expression of SERPINE1 mRNA (PMID 39836092)
- [sodium arsenite results in increased abundance of Arsenic] which results in increased expression of SERPINE1 mRNA (PMID 39836092)
- [[sodium arsenite results in increased abundance of Arsenic] co-treated with [manganese chloride results in increased abundance of Manganese]] results in decreased expression of SERPINF1 mRNA (PMID 39836092)
- [sodium arsenite results in increased abundance of Arsenic] which results in decreased expression of SERPINF1 mRNA (PMID 39836092)
- [Arsenic results in increased abundance of Cacodylic Acid] which affects the expression of SERPING1 mRNA (PMID 28793237)
- [[sodium arsenite results in increased abundance of Arsenic] co-treated with [manganese chloride results in increased abundance of Manganese]] results in increased expression of SERTAD1 mRNA (PMID 39836092)
- [sodium arsenite results in increased abundance of Arsenic] which results in increased expression of SERTAD1 mRNA (PMID 39836092)
- [[sodium arsenite results in increased abundance of Arsenic] co-treated with [manganese chloride results in increased abundance of Manganese]] results in increased expression of SERTAD2 mRNA (PMID 39836092)
- [sodium arsenite results in increased abundance of Arsenic] which results in increased expression of SERTAD2 mRNA (PMID 39836092)
- [[sodium arsenite results in increased abundance of Arsenic] co-treated with [manganese chloride results in increased abundance of Manganese]] results in increased expression of SESN2 mRNA (PMID 39836092)
- [sodium arsenite results in increased abundance of Arsenic] which results in increased expression of SETD1A mRNA (PMID 39836092)
- [sodium arsenite results in increased abundance of Arsenic] which results in decreased expression of SETD1B mRNA (PMID 39836092)
- [[sodium arsenite results in increased abundance of Arsenic] co-treated with [manganese chloride results in increased abundance of Manganese]] results in decreased expression of SETD4 mRNA (PMID 39836092)
- [sodium arsenite results in increased abundance of Arsenic] which results in decreased expression of SETD4 mRNA (PMID 39836092)
- [sodium arsenite results in increased abundance of Arsenic] which results in increased expression of SETD6 mRNA (PMID 39836092)
- [[sodium arsenite results in increased abundance of Arsenic] co-treated with [manganese chloride results in increased abundance of Manganese]] results in increased expression of SETD7 mRNA (PMID 39836092)
- [sodium arsenite results in increased abundance of Arsenic] which results in increased expression of SETD7 mRNA (PMID 39836092)
- [[sodium arsenite results in increased abundance of Arsenic] co-treated with [manganese chloride results in increased abundance of Manganese]] results in increased expression of SETSIP mRNA (PMID 39836092)
- [sodium arsenite results in increased abundance of Arsenic] which results in increased expression of SETSIP mRNA (PMID 39836092)
- [sodium arsenate results in increased abundance of Arsenic] which results in increased expression of SEZ6L2 mRNA (PMID 32525701)
- [sodium arsenite results in increased abundance of Arsenic] which results in increased expression of SF3A1 mRNA (PMID 39836092)
- [sodium arsenate results in increased abundance of Arsenic] which results in increased expression of SF3A2 mRNA (PMID 32525701)
- [sodium arsenite results in increased abundance of Arsenic] which results in increased expression of SF3A3 mRNA (PMID 39836092)
- [[sodium arsenite results in increased abundance of Arsenic] co-treated with [manganese chloride results in increased abundance of Manganese]] results in increased expression of SF3B1 mRNA (PMID 39836092)
- [sodium arsenite results in increased abundance of Arsenic] which results in decreased expression of SF3B3 mRNA (PMID 39836092)
- [[sodium arsenite results in increased abundance of Arsenic] co-treated with [manganese chloride results in increased abundance of Manganese]] results in decreased expression of SFI1 mRNA (PMID 39836092)
- [sodium arsenate results in increased abundance of Arsenic] which results in increased expression of SFMBT1 mRNA (PMID 32525701)
- [[sodium arsenite results in increased abundance of Arsenic] co-treated with [manganese chloride results in increased abundance of Manganese]] results in decreased expression of SFMBT2 mRNA (PMID 39836092)
- [sodium arsenite results in increased abundance of Arsenic] which results in decreased expression of SFMBT2 mRNA (PMID 39836092)
- [[sodium arsenite results in increased abundance of Arsenic] co-treated with [manganese chloride results in increased abundance of Manganese]] results in decreased expression of SFPQ mRNA (PMID 39836092)
- [sodium arsenite results in increased abundance of Arsenic] which results in decreased expression of SFPQ mRNA (PMID 39836092)
- [sodium arsenate results in increased abundance of Arsenic] which results in decreased expression of SFRP1 mRNA (PMID 32525701)
- [sodium arsenate results in increased abundance of Arsenic] which results in decreased expression of SFT2D2 mRNA (PMID 32525701)
- [sodium arsenate results in increased abundance of Arsenic] which results in increased expression of SFTA1P mRNA (PMID 32525701)
- [sodium arsenite results in increased abundance of Arsenic] which results in increased expression of SFXN1 mRNA (PMID 39836092)
- [[sodium arsenite results in increased abundance of Arsenic] co-treated with [manganese chloride results in increased abundance of Manganese]] results in decreased expression of SFXN2 mRNA (PMID 39836092)
- [sodium arsenite results in increased abundance of Arsenic] which results in decreased expression of SFXN2 mRNA (PMID 39836092)
- [[sodium arsenite results in increased abundance of Arsenic] co-treated with [manganese chloride results in increased abundance of Manganese]] results in decreased expression of SFXN3 mRNA (PMID 39836092)
- [sodium arsenite results in increased abundance of Arsenic] which results in decreased expression of SFXN3 mRNA (PMID 39836092)
- [[sodium arsenite results in increased abundance of Arsenic] co-treated with [manganese chloride results in increased abundance of Manganese]] results in increased expression of SFXN4 mRNA (PMID 39836092)
- [sodium arsenite results in increased abundance of Arsenic] which results in increased expression of SFXN4 mRNA (PMID 39836092)
- [sodium arsenite results in increased abundance of Arsenic] which results in increased expression of SFXN5 mRNA (PMID 39836092)
- [sodium arsenite results in increased abundance of Arsenic] which results in decreased expression of SGCE mRNA (PMID 39836092)
- [[sodium arsenite results in increased abundance of Arsenic] co-treated with [manganese chloride results in increased abundance of Manganese]] results in decreased expression of SGK3 mRNA (PMID 39836092)
- [sodium arsenate results in increased abundance of Arsenic] which results in increased expression of SGMS2 mRNA (PMID 32525701)
- [[sodium arsenite results in increased abundance of Arsenic] co-treated with [manganese chloride results in increased abundance of Manganese]] results in increased expression of SGMS2 mRNA (PMID 39836092)
- [sodium arsenite results in increased abundance of Arsenic] which results in increased expression of SGSH mRNA (PMID 39836092)
- [sodium arsenite results in increased abundance of Arsenic] which results in decreased expression of SGSM3 mRNA (PMID 39836092)
- [[sodium arsenite results in increased abundance of Arsenic] co-treated with [manganese chloride results in increased abundance of Manganese]] results in increased expression of SGTB mRNA (PMID 39836092)
- [sodium arsenite results in increased abundance of Arsenic] which results in increased expression of SGTB mRNA (PMID 39836092)
- [sodium arsenite results in increased abundance of Arsenic] which results in decreased expression of SH2D4A mRNA (PMID 39836092)
- [sodium arsenate results in increased abundance of Arsenic] which results in increased expression of SH2D5 mRNA (PMID 32525701)
- [sodium arsenate results in increased abundance of Arsenic] which results in decreased expression of SH3GL3 mRNA (PMID 32525701)
- [[sodium arsenite results in increased abundance of Arsenic] co-treated with [manganese chloride results in increased abundance of Manganese]] results in decreased expression of SH3PXD2B mRNA (PMID 39836092)
- [sodium arsenite results in increased abundance of Arsenic] which results in decreased expression of SH3PXD2B mRNA (PMID 39836092)
- [[sodium arsenite results in increased abundance of Arsenic] co-treated with [manganese chloride results in increased abundance of Manganese]] results in increased expression of SH3RF1 mRNA (PMID 39836092)
- [sodium arsenite results in increased abundance of Arsenic] which results in increased expression of SH3RF1 mRNA (PMID 39836092)
- [sodium arsenite results in increased abundance of Arsenic] which results in increased expression of SHARPIN mRNA (PMID 39836092)
- [sodium arsenite results in increased abundance of Arsenic] which affects the splicing of SHC1 mRNA (PMID 35072517)
- [sodium arsenate results in increased abundance of Arsenic] which results in decreased expression of SHISA2 mRNA (PMID 32525701)
- [[sodium arsenite results in increased abundance of Arsenic] co-treated with [manganese chloride results in increased abundance of Manganese]] results in decreased expression of SHISAL1 mRNA (PMID 39836092)
- [sodium arsenite results in increased abundance of Arsenic] which results in decreased expression of SHISAL1 mRNA (PMID 39836092)
- [[sodium arsenite results in increased abundance of Arsenic] co-treated with [manganese chloride results in increased abundance of Manganese]] results in decreased expression of SHLD2 mRNA (PMID 39836092)
- [sodium arsenite results in increased abundance of Arsenic] which results in increased expression of SHQ1 mRNA (PMID 39836092)
- [sodium arsenate results in increased abundance of Arsenic] which results in decreased expression of SIAE mRNA (PMID 32525701)
- [sodium arsenate results in increased abundance of Arsenic] which results in decreased expression of SIDT2 mRNA (PMID 32525701)
- [[sodium arsenite results in increased abundance of Arsenic] co-treated with [manganese chloride results in increased abundance of Manganese]] results in increased expression of SIGLEC1 mRNA (PMID 39836092)
- [sodium arsenite results in increased abundance of Arsenic] which results in increased expression of SIGLEC1 mRNA (PMID 39836092)
- [sodium arsenite results in increased abundance of Arsenic] which results in increased expression of SIKE1 mRNA (PMID 39836092)
- [sodium arsenite results in increased abundance of Arsenic] which results in decreased expression of SIM1 mRNA (PMID 39836092)
- [sodium arsenite results in increased abundance of Arsenic] which results in increased expression of SIM2 mRNA (PMID 39836092)
- [sodium arsenite results in increased abundance of Arsenic] which results in decreased expression of SIPA1L1 mRNA (PMID 39836092)
- [sodium arsenite results in increased abundance of Arsenic] which results in decreased expression of SIRT1 mRNA (PMID 36669534)
- [sodium arsenite results in increased abundance of Arsenic] which results in decreased expression of SIRT1 protein (PMID 36669534)
- [sodium arsenite results in increased abundance of Arsenic] which results in decreased expression of SIRT2 mRNA (PMID 39836092)
- trichostatin A inhibits the reaction [Arsenic results in decreased expression of SIRT3 protein] (PMID 39617304)
- [[sodium arsenite results in increased abundance of Arsenic] co-treated with [manganese chloride results in increased abundance of Manganese]] results in increased expression of SIX4 mRNA (PMID 39836092)
- [sodium arsenite results in increased abundance of Arsenic] which results in increased expression of SIX4 mRNA (PMID 39836092)
- UCA1 mRNA promotes the reaction [Arsenic results in decreased expression of SKP2 protein] (PMID 29248574)
- [sodium arsenite results in increased abundance of Arsenic] which results in decreased expression of SLC11A2 mRNA (PMID 39836092)
- [sodium arsenite results in increased abundance of Arsenic] which results in decreased expression of SLC12A2 mRNA (PMID 39836092)
- [[sodium arsenite results in increased abundance of Arsenic] co-treated with [manganese chloride results in increased abundance of Manganese]] results in decreased expression of SLC12A4 mRNA (PMID 39836092)
- [sodium arsenite results in increased abundance of Arsenic] which results in decreased expression of SLC12A4 mRNA (PMID 39836092)
- [[sodium arsenite results in increased abundance of Arsenic] co-treated with [manganese chloride results in increased abundance of Manganese]] results in decreased expression of SLC12A6 mRNA (PMID 39836092)
- [sodium arsenate results in increased abundance of Arsenic] which results in decreased expression of SLC13A5 mRNA (PMID 32525701)
- [[sodium arsenite results in increased abundance of Arsenic] co-treated with [manganese chloride results in increased abundance of Manganese]] results in increased expression of SLC16A1 mRNA (PMID 39836092)
- [sodium arsenite results in increased abundance of Arsenic] which results in increased expression of SLC16A1 mRNA (PMID 39836092)
- [sodium arsenite results in increased abundance of Arsenic] which results in decreased expression of SLC16A13 mRNA (PMID 39836092)
- [[sodium arsenite results in increased abundance of Arsenic] co-treated with [manganese chloride results in increased abundance of Manganese]] results in increased expression of SLC16A14 mRNA (PMID 39836092)
- [sodium arsenite results in increased abundance of Arsenic] which results in increased expression of SLC16A14 mRNA (PMID 39836092)
- [[sodium arsenite results in increased abundance of Arsenic] co-treated with [manganese chloride results in increased abundance of Manganese]] results in increased expression of SLC16A2 mRNA (PMID 39836092)
- [sodium arsenite results in increased abundance of Arsenic] which results in decreased expression of SLC16A7 mRNA (PMID 39836092)
- [[sodium arsenite results in increased abundance of Arsenic] co-treated with [manganese chloride results in increased abundance of Manganese]] results in increased expression of SLC16A9 mRNA (PMID 39836092)
- [sodium arsenite results in increased abundance of Arsenic] which results in increased expression of SLC16A9 mRNA (PMID 39836092)
- [[sodium arsenite results in increased abundance of Arsenic] co-treated with [manganese chloride results in increased abundance of Manganese]] results in increased expression of SLC19A2 mRNA (PMID 39836092)
- [sodium arsenite results in increased abundance of Arsenic] which results in increased expression of SLC19A2 mRNA (PMID 39836092)
- [[sodium arsenite results in increased abundance of Arsenic] co-treated with [manganese chloride results in increased abundance of Manganese]] results in increased expression of SLC1A5 mRNA (PMID 39836092)
- [sodium arsenite results in increased abundance of Arsenic] which results in increased expression of SLC1A5 mRNA (PMID 39836092)
- [[sodium arsenite results in increased abundance of Arsenic] co-treated with [manganese chloride results in increased abundance of Manganese]] results in decreased expression of SLC20A1 mRNA (PMID 39836092)
- [sodium arsenite results in increased abundance of Arsenic] which results in decreased expression of SLC20A1 mRNA (PMID 39836092)
- [[sodium arsenite results in increased abundance of Arsenic] co-treated with [manganese chloride results in increased abundance of Manganese]] results in increased expression of SLC23A2 mRNA (PMID 39836092)
- [sodium arsenite results in increased abundance of Arsenic] which results in decreased expression of SLC25A10 mRNA (PMID 39836092)
- [[sodium arsenite results in increased abundance of Arsenic] co-treated with [manganese chloride results in increased abundance of Manganese]] results in increased expression of SLC25A19 mRNA (PMID 39836092)
- [sodium arsenite results in increased abundance of Arsenic] which results in increased expression of SLC25A19 mRNA (PMID 39836092)
- [[sodium arsenite results in increased abundance of Arsenic] co-treated with [manganese chloride results in increased abundance of Manganese]] results in increased expression of SLC25A22 mRNA (PMID 39836092)
- [sodium arsenite results in increased abundance of Arsenic] which results in increased expression of SLC25A22 mRNA (PMID 39836092)
- [[sodium arsenite results in increased abundance of Arsenic] co-treated with [manganese chloride results in increased abundance of Manganese]] results in increased expression of SLC25A24 mRNA (PMID 39836092)
- [[sodium arsenite results in increased abundance of Arsenic] co-treated with [manganese chloride results in increased abundance of Manganese]] results in increased expression of SLC25A30 mRNA (PMID 39836092)
- [sodium arsenite results in increased abundance of Arsenic] which results in increased expression of SLC25A30 mRNA (PMID 39836092)
- [[sodium arsenite results in increased abundance of Arsenic] co-treated with [manganese chloride results in increased abundance of Manganese]] results in increased expression of SLC25A32 mRNA (PMID 39836092)
- [sodium arsenite results in increased abundance of Arsenic] which results in increased expression of SLC25A32 mRNA (PMID 39836092)
- [sodium arsenite results in increased abundance of Arsenic] which results in increased expression of SLC25A33 mRNA (PMID 39836092)
- [sodium arsenite results in increased abundance of Arsenic] which results in increased expression of SLC25A36 mRNA (PMID 39836092)
- [sodium arsenate results in increased abundance of Arsenic] which results in increased expression of SLC25A4 mRNA (PMID 32525701)
- [[sodium arsenite results in increased abundance of Arsenic] co-treated with [manganese chloride results in increased abundance of Manganese]] results in increased expression of SLC25A4 mRNA (PMID 39836092)
- [sodium arsenite results in increased abundance of Arsenic] which results in increased expression of SLC25A4 mRNA (PMID 39836092)
- [[sodium arsenite results in increased abundance of Arsenic] co-treated with [manganese chloride results in increased abundance of Manganese]] results in decreased expression of SLC25A40 mRNA (PMID 39836092)
- [sodium arsenite results in increased abundance of Arsenic] which results in decreased expression of SLC25A40 mRNA (PMID 39836092)
- [sodium arsenite results in increased abundance of Arsenic] which results in decreased expression of SLC25A51 mRNA (PMID 39836092)
- [sodium arsenite results in increased abundance of Arsenic] which results in increased expression of SLC25A52 mRNA (PMID 39836092)
- [sodium arsenite results in increased abundance of Arsenic] which results in decreased expression of SLC26A2 mRNA (PMID 39836092)
- [[sodium arsenite results in increased abundance of Arsenic] co-treated with [manganese chloride results in increased abundance of Manganese]] results in decreased expression of SLC27A2 mRNA (PMID 39836092)
- [sodium arsenite results in increased abundance of Arsenic] which results in decreased expression of SLC27A2 mRNA (PMID 39836092)
- [sodium arsenite results in increased abundance of Arsenic] inhibits the reaction [[Deoxyglucose results in increased abundance of Glucose] which affects the localization of SLC2A1 protein] (PMID 31398423)
- [sodium arsenite results in increased abundance of Arsenic] which results in decreased expression of SLC2A10 mRNA (PMID 39836092)
- [sodium arsenite results in increased abundance of Arsenic] which results in increased expression of SLC2A14 mRNA (PMID 39836092)
- [sodium arsenate results in increased abundance of Arsenic] which results in increased expression of SLC2A3 mRNA (PMID 32525701)
- [[sodium arsenite results in increased abundance of Arsenic] co-treated with [manganese chloride results in increased abundance of Manganese]] results in increased expression of SLC2A3 mRNA (PMID 39836092)
- [sodium arsenite results in increased abundance of Arsenic] which results in increased expression of SLC2A3 mRNA (PMID 39836092)
- [Palmitic Acid co-treated with Arsenic] affects the expression of SLC2A4 mRNA (PMID 33736254)
- [sodium arsenite results in increased abundance of Arsenic] which results in decreased expression of SLC2A4 mRNA (PMID 36989998)
- SLC2A5 protein results in increased transport of Arsenic (PMID 22214486)
- [sodium arsenite results in increased abundance of Arsenic] which results in decreased expression of SLC2A6 mRNA (PMID 39836092)
- [sodium arsenite results in increased abundance of Arsenic] which results in increased expression of SLC30A1 mRNA (PMID 39836092)
- [[sodium arsenite results in increased abundance of Arsenic] co-treated with [manganese chloride results in increased abundance of Manganese]] results in decreased expression of SLC30A4 mRNA (PMID 39836092)
- [[sodium arsenite results in increased abundance of Arsenic] co-treated with [manganese chloride results in increased abundance of Manganese]] results in increased expression of SLC30A5 mRNA (PMID 39836092)
- [sodium arsenite results in increased abundance of Arsenic] which results in increased expression of SLC30A5 mRNA (PMID 39836092)
- [[sodium arsenite results in increased abundance of Arsenic] co-treated with [manganese chloride results in increased abundance of Manganese]] results in increased expression of SLC30A6 mRNA (PMID 39836092)
- [sodium arsenite results in increased abundance of Arsenic] which results in increased expression of SLC30A6 mRNA (PMID 39836092)
- [[sodium arsenite results in increased abundance of Arsenic] co-treated with [manganese chloride results in increased abundance of Manganese]] results in increased expression of SLC30A7 mRNA (PMID 39836092)
- [sodium arsenite results in increased abundance of Arsenic] which results in increased expression of SLC30A7 mRNA (PMID 39836092)
- [sodium arsenite results in increased abundance of Arsenic] which results in increased expression of SLC31A1 mRNA (PMID 39836092)
- [sodium arsenite results in increased abundance of Arsenic] which results in increased expression of SLC31A2 mRNA (PMID 39836092)
- [[sodium arsenite results in increased abundance of Arsenic] co-treated with [manganese chloride results in increased abundance of Manganese]] results in increased expression of SLC33A1 mRNA (PMID 39836092)
- [sodium arsenite results in increased abundance of Arsenic] which results in increased expression of SLC33A1 mRNA (PMID 39836092)
- SLC34A2 protein results in increased transport of Arsenic (PMID 22214486)
- [sodium arsenite results in increased abundance of Arsenic] which results in increased expression of SLC35A3 mRNA (PMID 39836092)
- [[sodium arsenite results in increased abundance of Arsenic] co-treated with [manganese chloride results in increased abundance of Manganese]] results in increased expression of SLC35D1 mRNA (PMID 39836092)
- [sodium arsenite results in increased abundance of Arsenic] which results in increased expression of SLC35D1 mRNA (PMID 39836092)
- [[sodium arsenite results in increased abundance of Arsenic] co-treated with [manganese chloride results in increased abundance of Manganese]] results in decreased expression of SLC35E2B mRNA (PMID 39836092)
- [[sodium arsenite results in increased abundance of Arsenic] co-treated with [manganese chloride results in increased abundance of Manganese]] results in decreased expression of SLC35E3 mRNA (PMID 39836092)
- [sodium arsenite results in increased abundance of Arsenic] which results in decreased expression of SLC35E3 mRNA (PMID 39836092)
- [[sodium arsenite results in increased abundance of Arsenic] co-treated with [manganese chloride results in increased abundance of Manganese]] results in increased expression of SLC35F2 mRNA (PMID 39836092)
- [sodium arsenite results in increased abundance of Arsenic] which results in increased expression of SLC35F5 mRNA (PMID 39836092)
- [sodium arsenate results in increased abundance of Arsenic] which results in decreased expression of SLC37A2 mRNA (PMID 32525701)
